MNXR130864: carboxylesterase

Reaction: ethanol (MNXM1108092) + H(+) (MNXM1) + 4-aminobenzoate (MNXM421) = benzocaine (MNXM43556) + H2O (WATER)
Mass and charge balanced.
Compounds:
- ethanol (MNXM1108092; chebi:16236), C2H6O, charge 0, SMILES CCO
- H(+) (MNXM1; mnx:PROTON), H, charge 1, SMILES [H+]
- 4-aminobenzoate (MNXM421; chebi:17836), C7H6NO2, charge -1, SMILES NC1=CC=C(C(=O)[O-])C=C1
- benzocaine (MNXM43556; chebi:116735), C9H11NO2, charge 0, SMILES CCOC(=O)C1=CC=C(N)C=C1
- H2O (WATER; mnx:WATER), H2O, charge 0, SMILES [H]O[H]
EC numbers: 3.1.1.1 (carboxylesterase)

The same reaction in each source database:
- MetaCyc RXN-22181: 4-aminobenzoate + ethanol + H+ => benzocaine + H2O
- SABIO-RK 11864: H2O + Benzocaine = Ethanol + 4-Aminobenzoate
